EC 1.15.1.1: superoxide dismutase (BRENDA) (part 17 of 36)
Reaction: 2 superoxide + 2 H+ = O2 + H2O2

Localisation (continued):
- cytoplasm; Synechococcus elongatus PCC 7942 = FACHB-805, Paracoccus denitrificans, Mus musculus, Escherichia coli, Homo sapiens, Rattus norvegicus, Saccharomyces cerevisiae, Geobacillus stearothermophilus, Zea mays, Photobacterium leiognathi, Pseudomonas putida, Halobacterium salinarum, Thermoplasma acidophilum, Mycolicibacterium phlei, Propionibacterium freudenreichii subsp. shermanii, Bacteroides fragilis, Nocardia asteroides, Caulobacter vibrioides, Methanobacterium bryantii, Streptococcus mutans, Bacteroides thetaiotaomicron, Leptolyngbya boryana, Ginkgo biloba, Gordonia bronchialis, Solanum lycopersicum, Neurospora crassa, Trypanosoma brucei, Trypanosoma cruzi, Leishmania tropica, Haliotis diversicolor supertexta, Curcuma longa, Withania somnifera, Pinctada fucata, Penaeus vannamei [Beyer 1991, Cass 1985, Bannister 1984, Kwiatowski 1986, Vignais 1982, Henry 1980, Le Trant 1983, Zhang 2008, Kochhar 2008, Madanala 2011, Anju 2013, Zeinali 2015]
- cytoplasm (Cp-icCuZnSOD contains no signal peptide); Cristaria plicata [Xu 2010]
- cytoplasm (Cu,Zn-SOD); Saccharomyces cerevisiae, Dirofilaria immitis, Neurospora crassa, Marchantia paleacea [Cass 1985, Callahan 1991, Misra 1972, Tanaka 1996]
- cytoplasm (Fe-SOD); Crithidia fasciculata, Leptolyngbya boryana [Le Trant 1983, Misra 1975]
- cytoplasm (Fe-dependent enzyme,constitutively expressed); Cereibacter sphaeroides [Kho 2004]
- cytoplasm (Mn-SOD); Azotobacter chroococcum [Buchanan 1980]
- cytoplasm (SOD-I); Pinus sylvestris [Wingsle 1991]
- cytoplasm (SOD-I: Mn-SOD); Arachis hypogaea, Candida albicans [Sulochana 1990, Lamarre 2001]
- cytoplasm (SOD-II, SOD-IV); Zea mays [Baum 1981]
- cytoplasm (both isozyme SODI, SODII); Phytomonas sp. [Marin 2004]
- cytoplasm (determined from amino acid sequence and structure analysis); Crypthecodinium cohnii [Dufernez 2008]
- cytoplasm (isozyme cMnSOD); Bythograea thermydron, Cyanagraea praedator, Segonzacia mesatlantica [Marchand 2009]
- cytosol; Mytilus edulis, Vigna unguiculata, Homo sapiens, Trypanosoma brucei, Trichinella pseudospiralis, Sulfolobus acidocaldarius, Rattus norvegicus, Fritillaria meleagris, Spirometra erinaceieuropaei, Cenchrus americanus, Pyrobaculum calidifontis, Mycobacterium sp., Yersinia enterocolitica, Zea mays, Arabidopsis thaliana, Nicotiana plumbaginifolia, Bruguiera gymnorhiza, Sparus aurata, Schwanniomyces vanrijiae var. vanrijiae, Sonneratia alba [Manduzio 2003, Moran 2003, Ahl 2004, Munoz 2005, Dufernez 2006, Wu 2006, Schaefer 1996, Secondo 2008, Jevremovic 2010, Li 2010b, Mahanty 2012, Amo 2003, Nam 2011, Dhar 2013, Wang 2016a, Zeinali 2015, Yang 2015]
- cytosol (all four isozymes mainly); Trypanosoma cruzi [Mateo 2008]
- cytosol (cytosolic MnSOD isozyme cytMnSOD); Penaeus japonicus [Lin 2009b]
- cytosol (enzyme Of-cCu/ZnSOD possesses no signal peptide at the N-terminus suggesting that it is an intracellular protein belonging to the cytoplasmic Cu/ZnSOD family); Oplegnathus fasciatus [Umasuthan 2014]
- cytosol (isozyme Cu/Zn-SOD); Humicola lutea [Krumova 2008]
- cytosol (it comprises at least 11% of the cytosolic protein); Sulfolobus acidocaldarius [Kardinahl 1996]
- cytosol (no signal peptide is identified at the N-terminal amino acid sequence of Cu/Zn-SOD indicating that this pfSOD encodes a cytoplasmic Cu/Zn-SOD); Pinctada fucata [Zeinali 2015]
- cytosol (of vegetative cells and heterocysts, i.e. nitrogenase containing specialized cells formed during nitrogen-limiting conditions); Nostoc sp. [Regelsberger 2004]
- cytosol (one copper chaperone gene for superoxide dismutase is responsible for the activation of cytosolic, peroxisomal and chloroplast enzyme); Arabidopsis thaliana [Chu 2005]
- cytosol (three isoforms of Cu/Zn-SOD); Mytilus edulis [Zeinali 2015]
- extracellular; Homo sapiens, Saccharomyces cerevisiae, Bacillus subtilis, Escherichia coli, Bos taurus, Triticum aestivum, Saccharolobus solfataricus, Oryctolagus cuniculus, Mesocricetus auratus, Mus musculus, Argopecten irradians, Crassostrea gigas, Cherax quadricarinatus [Beyer 1991, Munkres 1990, Marklund 1984, Cannio 2000, Petersen 2004, Akita 2007, Chen 2006, Braesen 2007, Gao 2008, Bao 2009, Call 2017, Zeinali 2015, Shrestha 2016, Gu 2014]
- extracellular (Cu,Zn-SOD in mammalian extracellular fluids); Escherichia coli, Photobacterium leiognathi, Halobacterium salinarum, Thermoplasma acidophilum, Mycolicibacterium phlei, Caulobacter vibrioides, Methanobacterium bryantii, Bacteroides thetaiotaomicron, Ginkgo biloba, Gordonia bronchialis [Beyer 1991]
- extracellular (EC-SOD with Cu,Zn-SOD activity); Homo sapiens [He 2002]
- extracellular (Fe-SOD in culture fluid); Saccharolobus solfataricus [Cannio 2000]
- extracellular (Mn-SOD in scorpion venom); Chersonesometrus fulvipes [Ramanaiah 1992]
- extracellular (Mn-SOD, nectar); Nicotiana sp. [Carter 2000]
- extracellular (egg yolk plasma); Gallus gallus [Wawrzykowski 2011]
- extracellular (enzyme SOD3 is secreted); Leptopilina boulardi, Leptopilina heterotoma [Colinet 2011]
- extracellular (the enzyme is excreted); Leishmania amazonensis, Leishmania peruviana [Longoni 2014]
- extracellular (the enzyme is secreted); Coxiella burnetii [Brennan 2015]
- extracellular (urine from rats with hepatic necrosis); Rattus norvegicus [Smyth 2007]
- glycosome; Trypanosoma brucei [Dufernez 2006]
- glycosome (part of isozyme SODII); Phytomonas sp. [Marin 2004]
- glyoxysome; Citrullus lanatus subsp. vulgaris [Bueno 1992]
- intracellular; Meretrix meretrix [Gao 2012]
- intracellular (highest activity in early log phase culture); Cordyceps militaris [Wang 2005a]
- lysosome (Cu,Zn-SOD); Rattus norvegicus [Geller 1984]
- mitochondrial intermembrane space; Rattus norvegicus [Inarrea 2011]
- mitochondrial intermembrane space (isoenzyme Cu/Zn-SOD); Humicola lutea [Krumova 2008]
- mitochondrial matrix; Saccharomyces cerevisiae [Barnese 2010]
- mitochondrial matrix (MnSOD is translated in the cytoplasm and then imported into the mitochondria via a mitochondrial targeting signal); Homo sapiens [McAtee 2010]
- mitochondrial matrix (isoenzyme Mn-SOD, specifically); Humicola lutea [Krumova 2008]
- mitochondrion; Saccharomyces cerevisiae, Haliotis discus, Trypanosoma brucei, Clonorchis sinensis, Mus musculus, Zea mays, Rattus norvegicus, Nicotiana plumbaginifolia [Ravindranath 1975, Ekanayake 2006, Yang 2006, Dufernez 2006, Luk 2005, Li 2005b, Yao 2009, Wang 2016a]
- mitochondrion (Cu,Zn-SOD); Ginkgo biloba [Duke 1985]
- mitochondrion (Mn-SOD); Saccharomyces cerevisiae, Rattus norvegicus, Arachis hypogaea, Ascaris suum, Neurospora crassa, Ginkgo biloba [Cass 1985, Geller 1984, Sulochana 1990, Sanchez-Moreno 1989a, Ishikawa 1987, Henry 1980, Duke 1985]
- mitochondrion (MnSOD); Fritillaria meleagris [Jevremovic 2010]
- mitochondrion (MnSOD-2 and MnSOD-3); Caenorhabditis elegans [Trinh 2008]
- mitochondrion (SOD-I); Zea mays [Baum 1981]
- mitochondrion (in the light mitochondrial fraction); Sparus aurata [Zeinali 2015]
- mitochondrion (isozyme SODIII); Trypanosoma cruzi [Mateo 2008]
- mitochondrion (mitMn-SOD); Citrullus lanatus [Rodriguez-Serrano 2007]
- mitochondrion (mitochondrial MnSOD isozyme mtMnSOD); Penaeus japonicus [Lin 2009b]
- mitochondrion (surrounding the central vacuole); Miscanthus x giganteus [Zeng 2015]
- mitochondrion (the enzyme contains a highly conserved mitochondria-targeting signal); Paralichthys olivaceus [Wang 2011]
- mitochondrion (the enzyme contains an N-terminal mitochondrial targeting sequence); Cryptosporidium parvum [Kang 2008]
- mitochondrion (the enzyme possesses a unique 35 amino acid mitochondrial targeting sequence at the N-terminus); Thermoascus aurantiacus [Song 2009]
- mitochondrion (the enzyme sequence encodes 218 amino acids with a 20 amino acid mitochondrial targeting sequence in the N-terminus); Cherax quadricarinatus [Gu 2014]
- mitochondrion (two potential distinct mMnSOD isoforms presenting particular peptide signals); Bythograea thermydron, Cyanagraea praedator, Segonzacia mesatlantica [Marchand 2009]
- periplasm; Burkholderia cenocepacia, Coxiella burnetii [Keith 2007, Brennan 2015]
- periplasm (Cu,Zn-dependent enzyme, occurence together with light-harvesting complexes, post-transcriptional regulation); Cereibacter sphaeroides [Kho 2004]
- peroxisomal membrane (bound, perMn-SOD); Citrullus lanatus [Rodriguez-Serrano 2007]
- peroxisome (Mn-SOD); Pisum sativum [Palma 1998]
- peroxisome (one copper chaperone gene for superoxide dismutase is responsible for the activation of cytosolic, peroxisomal and chloroplast enzyme); Arabidopsis thaliana [Chu 2005]
- soluble; Deinococcus radiophilus, Chloroflexus aurantiacus [Yun 2004, Lancaster 2004]
- soluble (Cj-Cu,Zn SOD is a hydrophilic protein with no transmembrane domains); Caragana jubata [Kumar 2016]

References:
[Beyer 1991] Beyer, W.; Imlay, J.; Fridovich, I. SODs: varieties and distributions. X-ray crystallography of Mn-SODs and Fe-SODs (1991), Prog. Nucleic Acid Res. Mol. Biol., 40, 221-253.
[Cass 1985] Cass, A.E.G. Superoxide dismutases (1985), Top. Mol. Struct. Biol., 6, 121-156.
[Bannister 1984] Bannister, J.V.; Bannister, W.H. Isolation and characterization of superoxide dismutase (1984), Methods Enzymol., 105, 88-93.
[Geller 1984] Geller, B.L.; Winge, D.R. Subcellular distribution of superoxide dismutases in rat liver (1984), Methods Enzymol., 105, 105-121.
[Sulochana 1990] Sulochana, K.N.; Venkaiah, B. Purification of isozymes of superoxide dismutase from groundnut (Arachis hypogea) seedlings (1990), Biochem. Int., 22, 133-140.
[Sanchez-Moreno 1989a] Sanchez-Moreno, M.; Garcia-Ruiz, M.A.; Sanchez-Navas, A.; Monteoliva, M. Physico-chemical characteristics of superoxide dismutase in Ascaris suum (1989), Comp. Biochem. Physiol. B, 92, 737-740.
[Wingsle 1991] Wingsle, G.; Gardeström, P.; Hällgren, J.E.; Karpinski, S. Isolation, purification, and subcellular localization of isozymes of superoxide dismutase from scots pine (Pinus sylvestris L.) needles (1991), Plant Physiol., 95, 21-28.
[Callahan 1991] Callahan, H.L.; Crouch, R.K.; James, E.R. Dirofilaria immitis superoxide dismutase: purification and characterization (1991), Mol. Biochem. Parasitol., 49, 245-252.
[Munkres 1990] Munkres, K.D. Purification of exocellular superoxide dismutases (1990), Methods Enzymol., 186, 249-260.
[Bueno 1992] Bueno, P.; del Rio, L.A. Purification and properties of glyoxysomal cuprozinc superoxide dismutase from watermelon cotyledons (Citrullus vulgaris Schrad) (1992), Plant Physiol., 98, 331-336.
[Kwiatowski 1986] Kwiatowski, J.; Kaniuga, Z. Isolation and characterization of cytosolic and chloroplast isoenzymes of Cu,Zn-superoxide dismutase from tomato leaves and their relationship to other Cu,Zn-superoxide dismutases (1986), Biochim. Biophys. Acta, 874, 99-115.
[Ishikawa 1987] Ishikawa, T.; Hunaiti, A.R.; Piechot, G.; Wolf, B. Isolation and characterization of basic superoxide dismutase consisting of Mr-25,000 subunits in rat liver (1987), Eur. J. Biochem., 170, 317-323.
[Marklund 1984] Marklund, S.L. Properties of extracellular superoxide dismutase from human lung (1984), Biochem. J., 220, 269-272.
[Vignais 1982] Vignais, P.M.; Terech, A.; Meyer, C.M.; Henry, M.F. Isolation and characterization of a protein with cyanide-sensitive superoxide dismutase activity from the prokaryote, Paracoccus denitrificans (1982), Biochim. Biophys. Acta, 701, 305-317.
[Buchanan 1980] Buchanan, A.G.; Lees, H. Superoxide dismutase from nitrogen-fixing Azotobacter chroococcum: purification, characterization, and intracellular location (1980), Can. J. Microbiol., 26, 441-447.
[Baum 1981] Baum, J.A.; Scandalios, J.G. Isolation and characterization of the cytosolic and mitochondrial superoxide dismutases of maize (1981), Arch. Biochem. Biophys., 206, 249-264.
[Misra 1972] Misra, H.P.; Fridovich, I. The purification and properties of superoxide dismutase from Neurospora crassa (1972), J. Biol. Chem., 247, 3410-3414.
[Henry 1980] Henry, L.E.A.; Cammack, R.; Schwitzguebel, J.P.; Palmer, J.M.; Hall, D.O. Intracellular localization, isolation and characterization of two distinct varieties of superoxide dismutase from Neurospora crassa (1980), Biochem. J., 187, 321-328.
[Ravindranath 1975] Ravindranath, S.D.; Fridovich, I. Isolation and characterization of a manganese-containing superoxide dismutase from yeast (1975), J. Biol. Chem., 250, 6107-6112.
[Le Trant 1983] Le Trant, N.; Meshnick, S.R.; Kitchener, K.; Eaton, J.W.; Cerami, A. Iron-containing superoxide dismutase from Crithidia fasciculata. Purification, characterization, and similarity to Leishmanial and trypanosomal enzymes (1983), J. Biol. Chem., 258, 125-130.
[Duke 1985] Duke, M.V.; Salin, M.L. Purification and characterization of an iron-containing superoxide dismutase from a eucaryote, Ginkgo biloba (1985), Arch. Biochem. Biophys., 243, 305-314.
[Misra 1975] Misra, H.P.; Keele, B.B. The purification and properties of superoxide dismutase from a blue-green alga (1975), Biochim. Biophys. Acta, 379, 418-425.
[Ramanaiah 1992] Ramanaiah, M.; Venkaiah, B. Characterization of superoxide dismutase from south indian scorpion venom (1992), Biochem. Int., 26, 113-123.
[Tanaka 1996] Tanaka, K.; Takio, S.; Yamamoto, I.; Satoh, T. Purification of the cytosolic CuZn-superoxide dismutase (CuZn-SOD) of Marchantia paleacea var. diptera and its resemblance to CuZn-SOD from chloroplasts (1996), Plant Cell Physiol., 37, 523-529.
[Lamarre 2001] Lamarre, C.; LeMay, J.D.; Deslauriers, N.; Bourbonnais, Y. Candida albicans expresses an unusual cytoplasmic manganese-containing superoxide dismutase (SOD3 gene product) upon the entry and during the stationary phase (2001), J. Biol. Chem., 276, 43784-43791.
[He 2002] He, H.J.; Yuan, Q.S.; Yang, G.Z.; Wu, X.F. High-level expression of human extracellular superoxide dismutase in Escherichia coli and insect cells (2002), Protein Expr. Purif., 24, 13-17.
[Palma 1998] Palma, J.M.; Lopez-Huertas, E.; Corpas, F.J.; Sandalio, L.M.; Gomez, M.; Del Rio, L.A. Peroxisomal manganese superoxide dismutase: purification and properties of the isoenzyme from pea leaves (1998), Physiol. Plant., 104, 720-726.
[Cannio 2000] Cannio, R.; D'Angelo, A.; Rossi, M.; Bartolucci, S. A superoxide dismutase from the archaeon Sulfolobus solfataricus is an extracellular enzyme and prevents the deactivation by superoxide of cell-bound proteins (2000), Eur. J. Biochem., 267, 235-243.
[Carter 2000] Carter, C.; Thornburg, R.W. Tobacco nectarin I. Purification and characterization as a germin-like, manganese superoxide dismutase implicated in the defense of floral reproductive tissues (2000), J. Biol. Chem., 275, 36726-36733.
[Manduzio 2003] Manduzio, H.; Monsinjon, T.; Rocher, B.; Leboulenger, F.; Galap, C. Characterization of an inducible isoform of the Cu/Zn superoxide dismutase in the blue mussel Mytilus edulis (2003), Aquat. Toxicol., 64, 73-83.
[Petersen 2004] Petersen, S.V.; Due, A.V.; Valnickova, Z.; Oury, T.D.; Crapo, J.D.; Enghild, J.J. The structure of rabbit extracellular superoxide dismutase differs from the human protein (2004), Biochemistry, 43, 14275-14281.
[Yun 2004] Yun, Y.S.; Lee, Y.N. Purification and some properties of superoxide dismutase from Deinococcus radiophilus, the UV-resistant bacterium (2004), Extremophiles, 8, 237-242.
[Kho 2004] Kho, D.H.; Yoo, S.B.; Kim, J.S.; Kim, E.J.; Lee, J.K. Characterization of Cu- and Zn-containing superoxide dismutase of Rhodobacter sphaeroides (2004), FEMS Microbiol. Lett., 234, 261-267.
[Lancaster 2004] Lancaster, V.L.; LoBrutto, R.; Selvaraj, F.M.; Blankenship, R.E. A cambialistic superoxide dismutase in the thermophilic photosynthetic bacterium Chloroflexus aurantiacus (2004), J. Bacteriol., 186, 3408-3414.
[Regelsberger 2004] Regelsberger, G.; Laaha, U.; Dietmann, D.; Ruker, F.; Canini, A.; Grilli-Caiola, M.; Furtmuller, P.G.; Jakopitsch, C.; Peschek, G.A.; Obinger, C. The iron superoxide dismutase from the filamentous cyanobacterium Nostoc PCC 7120. Localization, overexpression, and biochemical characterization (2004), J. Biol. Chem., 279, 44384-44393.
[Marin 2004] Marin, C.; Rodriguez-Gonzalez, I.; Hitos, A.B.; Rosales, M.J.; Dollet, M.; Sanchez-Moreno, M. Purification and characterization of two iron superoxide dismutases of Phytomonas sp. isolated from Euphorbia characias (plant trypanosomatids) (2004), Parasitology, 129, 79-86.
[Moran 2003] Moran, J.F.; James, E.K.; Rubio, M.C.; Sarath, G.; Klucas, R.V.; Becana, M. Functional characterization and expression of a cytosolic iron-superoxide dismutase from cowpea root nodules (2003), Plant Physiol., 133, 773-782.
[Ahl 2004] Ahl, I.M.; Lindberg, M.J.; Tibell, L.A.E. Coexpression of yeast copper chaperone (yCCS) and CuZn-superoxide dismutases in Escherichia coli yields protein with high copper contents (2004), Protein Expr. Purif., 37, 311-319.
[Munoz 2005] Munoz, I.G.; Moran, J.F.; Becana, M.; Montoya, G. The crystal structure of an eukaryotic iron superoxide dismutase suggests intersubunit cooperation during catalysis (2005), Protein Sci., 14, 387-394.
[Akita 2007] Akita, K.; Hanaya, T.; Arai, S.; Ohta, T.; Okamoto, I.; Fukuda, S. Purification, identification, characterization, and cDNA cloning of a high molecular weight extracellular superoxide dismutase of hamster that transiently increases in plasma during arousal from hibernation (2007), Comp. Biochem. Physiol. A, 46, 223-232.
[Ekanayake 2006] Ekanayake, P.M.; Kang, H.; De Zyosa, M.; Jee, Y.; Lee, Y.; Lee, J. Molecular cloning and characterization of Mn-superoxide dismutase from disk abalone (Haliotis discus discus) (2006), Comp. Biochem. Physiol. B, 145B, 318-324.
[Yang 2006] Yang, M.; Cobine, P.A.; Molik, S.; Naranuntarat, A.; Lill, R.; Winge, D.R.; Culotta, V.C. The effects of mitochondrial iron homeostasis on cofactor specificity of superoxide dismutase 2 (2006), EMBO J., 25, 1775-1783.
[Wang 2005a] Wang, Z.; He, Z.; Li, S.; Yuan, Q. Purification and partial characterization of Cu,Zn containing superoxide dismutase from entomogenous fungal species Cordyceps militaris (2005), Enzyme Microb. Technol., 36, 862-869.
[Dufernez 2006] Dufernez, F.; Yernaux, C.; Gerbod, D.; Noel, C.; Chauvenet, M.; Wintjens, R.; Edgcomb, V.P.; Capron, M.; Opperdoes, F.R.; Viscogliosi, E. The presence of four iron-containing superoxide dismutase isozymes in trypanosomatidae: characterization, subcellular localization, and phylogenetic origin in Trypanosoma brucei (2006), Free Radic. Biol. Med., 40, 210-225.
[Keith 2007] Keith, K.E.; Valvano, M.A. Characterization of SodC, a periplasmic superoxide dismutase from Burkholderia cenocepacia (2007), Infect. Immun., 75, 2451-2460.
[Chen 2006] Chen, H.L.; Yen, C.C.; Tsai, T.C.; Yu, C.H.; Liou, Y.J.; Lai, Y.W.; Wang, M.L.; Chen, C.M. Production and characterization of human extracellular superoxide dismutase in the methylotrophic yeast Pichia pastoris (2006), J. Agric. Food Chem., 54, 8041-8047.
[Luk 2005] Luk, E.; Yang, M.; Jensen, L.T.; Bourbonnais, Y.; Culotta, V.C. Manganese activation of superoxide dismutase 2 in the mitochondria of Saccharomyces cerevisiae (2005), J. Biol. Chem., 280, 22715-22720.
[Wu 2006] Wu, W.K.; Mak, C.H.; Ko, R.C. Cloning and characterization of the Cu/Zn superoxide dismutase of Trichinella pseudospiralis (2006), Parasitol. Res., 98, 281-287.
[Li 2005b] Li, A.H.; Kong, Y.; Cho, S.H.; Lee, H.W.; Na, B.K.; Pak, J.K.; Kim, T.S. Molecular cloning and characterization of the copper/zinc and manganese superoxide dismutase genes from the human parasite Clonorchis sinensis (2005), Parasitology, 130, 687-697.
[Chu 2005] Chu, C.C.; Lee, W.C.; Guo, W.Y.; Pan, S.M.; Chen, L.J.; Li, H.M.; Jinn, T.L. A copper chaperone for superoxide dismutase that confers three types of copper/zinc superoxide dismutase activity in Arabidopsis (2005), Plant Physiol., 139, 425-436.
[Schaefer 1996] Schaefer, T.; Boenisch, H.; Kardinahl, S.; Schmidt, C.; Schaefer, G. Three extremely thermostable proteins from Sulfolobuc and a reappraisal of the 'traffic rules' (1996), Biol. Chem., 377, 505-512.
[Krumova 2008] Krumova, E.; Dolashki, A.; Pashova, S.; Dolashka-Angelova, P.; Stevanovic, S.; Hristova, R.; Stefanova, L.; Voelter, W.; Angelova, M. Unusual location and characterization of Cu/Zn-containing superoxide dismutase from filamentous fungus Humicola lutea (2008), Arch. Microbiol., 189, 121-130.
[Secondo 2008] Secondo, A.; De Mizio, M.; Zirpoli, L.; Santillo, M.; Mondola, P. The Cu-Zn superoxide dismutase (SOD1) inhibits ERK phosphorylation by muscarinic receptor modulation in rat pituitary GH3 cells (2008), Biochem. Biophys. Res. Commun., 376, 143-147.
[Smyth 2007] Smyth, R.; Munday, M.R.; York, M.J.; Clarke, C.J.; Dare, T.; Turton, J.A. Comprehensive characterization of serum clinical chemistry parameters and the identification of urinary superoxide dismutase in a carbon tetrachloride-induced model of hepatic fibrosis in the female Hanover Wistar rat (2007), Int. J. Exp. Pathol., 88, 361-376.
[Braesen 2007] Braesen, J.H.; Leppaenen, O.; Inkala, M.; Heikura, T.; Levin, M.; Ahrens, F.; Rutanen, J.; Pietsch, H.; Bergqvist, D.; Levonen, A.L.; Basu, S.; Zeller, T.; Kloeppel, G.; Laukkanen, M.O.; Ylae-Herttuala, S. Extracellular superoxide dismutase accelerates endothelial recovery and inhibits in-stent restenosis in stented atherosclerotic Watanabe heritable hyperlipidemic rabbit aorta (2007), J. Am. Coll. Cardiol., 50, 2249-2253.
[Gao 2008] Gao, F.; Koenitzer, J.R.; Tobolewski, J.M.; Jiang, D.; Liang, J.; Noble, P.W.; Oury, T.D. Extracellular superoxide dismutase inhibits inflammation by preventing oxidative fragmentation of hyaluronan (2008), J. Biol. Chem., 283, 6058-6066.
[Rodriguez-Serrano 2007] Rodriguez-Serrano, M.; Romero-Puertas, M.C.; Pastori, G.M.; Corpas, F.J.; Sandalio, L.M.; del Rio, L.A.; Palma, J.M. Peroxisomal membrane manganese superoxide dismutase: characterization of the isozyme from watermelon (Citrullus lanatus Schrad.) cotyledons (2007), J. Exp. Bot., 58, 2417-2427.
[Zhang 2008] Zhang, K.; Wang, G.; Zou, Z.; Jia, X.; Wang, S.; Lin, P.; Chen, Y.; Zhang, Z.; Wang, Y. Cloning, characterization and TBT exposure response of CuZn superoxide dismutase from Haliotis diversicolor supertexta (2008), Mol. Biol. Rep., 36, 583-594.
[Dufernez 2008] Dufernez, F.; Derelle, E.; Noel, C.; Sanciu, G.; Mantini, C.; Dive, D.; Soyer-Gobillard, M.O.; Capron, M.; Pierce, R.J.; Wintjens, R.; Guillebault, D.; Viscogliosi, E. Molecular characterization of iron-containing superoxide dismutases in the heterotrophic dinoflagellate Crypthecodinium cohnii (2008), Protist, 159, 223-238.
[Trinh 2008] Trinh, C.H.; Hunter, T.; Stewart, E.E.; Phillips, S.E.; Hunter, G.J. Purification, crystallization and X-ray structures of the two manganese superoxide dismutases from Caenorhabditis elegans (2008), Acta Crystallogr. Sect. F, 64, 1110-1114.
[Marchand 2009] Marchand, J.; Leignel, V.; Moreau, B.; Chenais, B. Characterization and sequence analysis of manganese superoxide dismutases from Brachyura (Crustacea: Decapoda): hydrothermal Bythograeidae versus littoral crabs (2009), Comp. Biochem. Physiol. B, 153, 191-199.
[Yao 2009] Yao, D.; Li, H.; Gou, Y.; Zhang, H.; Vlessidis, A.G.; Zhou, H.; Evmiridis, N.P.; Liu, Z. Betulinic acid-mediated inhibitory effect on hepatitis B virus by suppression of manganese superoxide dismutase expression (2009), FEBS J., 276, 2599-2614.
[Bao 2009] Bao, Y.; Li, L.; Wu, Q.; Zhang, G. Cloning, characterization, and expression analysis of extracellular copper/zinc superoxide dismutase gene from bay scallop Argopecten irradians (2009), Fish Shellfish Immunol., 27, 17-25.
[Lin 2009b] Lin, Y.C.; Lee, F.F.; Wu, C.L.; Chen, J.C. Molecular cloning and characterization of a cytosolic manganese superoxide dismutase (cytMnSOD) and mitochondrial manganese superoxide dismutase (mtMnSOD) from the kuruma shrimp Marsupenaeus japonicus (2009), Fish Shellfish Immunol., 28, 143-150.
[Song 2009] Song, N.N.; Zheng, Y.; E, S.J.; Li, D.C. Cloning, expression, and characterization of thermostable manganese superoxide dismutase from Thermoascus aurantiacus var. levisporus (2009), J. Microbiol., 47, 123-130.
[Mateo 2008] Mateo, H.; Marin, C.; Perez-Cordon, G.; Sanchez-Moreno, M. Purification and biochemical characterization of four iron superoxide dismutases in Trypanosoma cruzi (2008), Mem. Inst. Oswaldo Cruz, 103, 271-276.
[Kang 2008] Kang, J.M.; Cheun, H.I.; Kim, J.; Moon, S.U.; Park, S.J.; Kim, T.S.; Sohn, W.M.; Na, B.K. Identification and characterization of a mitochondrial iron-superoxide dismutase of Cryptosporidium parvum (2008), Parasitol. Res., 103, 787-795.
[Kochhar 2008] Kochhar, S.; Kochhar, V.K. Identification and characterization of a super-stable Cu-Zn SOD from leaves of turmeric (Curcuma longa L.) (2008), Planta, 228, 307-318.
[Jevremovic 2010] Jevremovic, S.; Petric, M.; Zivkovic, S.; Trifunovic, M.; Subotic, A. Superoxide dismutase activity and isoenzyme profiles in bulbs of snakes head fritillary in response to cold treatment (2010), Arch. Biol. Sci., 62, 553-558.
[Wang 2011] Wang, Y.; Osatomi, K.; Nagatomo, Y.; Yoshida, A.; Hara, K. Purification, molecular cloning, and some properties of a manganese-containing superoxide dismutase from Japanese flounder (Paralichthys olivaceus) (2011), Comp. Biochem. Physiol. B, 158, 289-296.
[Wawrzykowski 2011] Wawrzykowski, J.; Kankofer, M. Changes in activity during storage and characteristics of superoxide dismutase from hen eggs (Gallus gallus domesticus) (2011), Eur. Food Res. Technol., 232, 479-484.
[Xu 2010] Xu, H.H.; Ma, H.; Hu, B.Q.; Lowrie, D.B.; Fan, X.Y.; Wen, C.G. Molecular cloning, identification and functional characterization of a novel intracellular Cu-Zn superoxide dismutase from the freshwater mussel Cristaria plicata (2010), Fish Shellfish Immunol., 29, 615-622.
[Inarrea 2011] Inarrea, P.; Casanova, A.; Alava, M.A.; Iturralde, M.; Cadenas, E. Melatonin and steroid hormones activate intermembrane Cu,Zn-superoxide dismutase by means of mitochondrial cytochrome P450 (2011), Free Radic. Biol. Med., 50, 1575-1581.
[Barnese 2010] Barnese, K.; Sheng, Y.; Stich, T.A.; Gralla, E.B.; Britt, R.D.; Cabelli, D.E.; Valentine, J.S. Investigation of the highly active manganese superoxide dismutase from Saccharomyces cerevisiae (2010), J. Am. Chem. Soc., 132, 12525-12527.
[McAtee 2010] McAtee, B.; Yager, J. Manganese superoxide dismutase: Effect of the ala16val polymorphism on protein, activity, and mRNA levels in human breast cancer cell lines and stably transfected mouse embryonic fibroblasts (2010), Mol. Cell. Biochem., 335, 107-118.
[Li 2010b] Li, A.H.; Na, B.K.; Ahn, S.K.; Cho, S.H.; Pak, J.H.; Park, Y.K.; Kim, T.S. Functional expression and characterization of a cytosolic copper/zinc-superoxide dismutase of Spirometra erinacei (2010), Parasitol. Res., 106, 627-635.
[Kardinahl 1996] Kardinahl, S.; Schmidt, C.L.; Petersen, A.; Schaefer, G. Isolation, characterization and crystallization of an iron-superoxide dismutase from the crenarchaeon Sulfolobus acidocaldarius (1996), FEMS Microbiol. Lett., 138, 65-70.
[Madanala 2011] Madanala, R.; Gupta, V.; Deeba, F.; Upadhyay, S.K.; Pandey, V.; Singh, P.K.; Tuli, R. A highly stable Cu/Zn superoxide dismutase from Withania somnifera plant: gene cloning, expression and characterization of the recombinant protein (2011), Biotechnol. Lett., 33, 2057-2063.
[Anju 2013] Anju, A.; Jeswin, J.; Thomas, P.C.; Paulton, M.P.; Vijayan, K.K. Molecular cloning, characterization and expression analysis of cytoplasmic Cu/Zn-superoxide dismutase (SOD) from pearl oyster Pinctada fucata (2013), Fish Shellfish Immunol., 34, 946-950.
[Mahanty 2012] Mahanty, S.; Kaul, T.; Pandey, P.; Reddy, R.A.; Mallikarjuna, G.; Reddy, C.S.; Sopory, S.K.; Reddy, M.K. Biochemical and molecular analyses of copper-zinc superoxide dismutase from a C4 plant Pennisetum glaucum reveals an adaptive role in response to oxidative stress (2012), Gene, 505, 309-317.
[Amo 2003] Amo, T.; Atomi, H.; Imanaka, T. Biochemical properties and regulated gene expression of the superoxide dismutase from the facultatively aerobic hyperthermophile Pyrobaculum calidifontis (2003), J. Bacteriol., 185, 6340-6347.
[Colinet 2011] Colinet, D.; Cazes, D.; Belghazi, M.; Gatti, J.L.; Poirie, M. Extracellular superoxide dismutase in insects: characterization, function, and interspecific variation in parasitoid wasp venom (2011), J. Biol. Chem., 286, 40110-40121.
[Nam 2011] Nam, J.S.; Yoon, J.H.; Lee, H.I.; Kim, S.W.; Ro, Y.T. Molecular cloning, purification, and characterization of a superoxide dismutase from a fast-growing Mycobacterium sp. strain JC1 DSM 3803 (2011), J. Microbiol., 49, 399-406.
[Gao 2012] Gao, X.; He, C.; Liu, H.; Li, H.; Zhu, D.; Cai, S.; Xia, Y.; Wang, Y.; Yu, Z. Intracellular Cu/Zn superoxide dismutase (Cu/Zn-SOD) from hard clam Meretrix meretrix: its cDNA cloning, mRNA expression and enzyme activity (2012), Mol. Biol. Rep., 39, 10713-10722.
[Dhar 2013] Dhar, M.S.; Gupta, V.; Virdi, J.S. Detection, distribution and characterization of novel superoxide dismutases from Yersinia enterocolitica Biovar 1A (2013), PLoS ONE, 8, e63919.
[Wang 2016a] Wang, W.; Xia, M.X.; Chen, J.; Yuan, R.; Deng, F.N.; Shen, F.F. Gene expression characteristics and regulation mechanisms of superoxide dismutase and its physiological roles in plants under stress (2016), Biochemistry (Moscow), 81, 465-480 .
[Brennan 2015] Brennan, R.E.; Kiss, K.; Baalman, R.; Samuel, J.E. Cloning, expression, and characterization of a Coxiella burnetii Cu/Zn superoxide dismutase (2015), BMC Microbiol., 15, 99 .
[Umasuthan 2014] Umasuthan, N.; Bathige, S.D.; Thulasitha, W.S.; Qiang, W.; Lim, B.S.; Lee, J. Characterization of rock bream (Oplegnathus fasciatus) cytosolic Cu/Zn superoxide dismutase in terms of molecular structure, genomic arrangement, stress-induced mRNA expression and antioxidant function (2014), Comp. Biochem. Physiol. B, 176, 18-33 .
[Call 2017] Call, J.A.; Donet, J.; Martin, K.S.; Sharma, A.K.; Chen, X.; Zhang, J.; Cai, J.; Galarreta, C.A.; Okutsu, M.; Du, Z.; Lira, V.A.; Zhang, M.; Mehrad, B.; Annex, B.H.; Klibanov, A.L.; Bowler, R.P.; Laubach, V.E.; Peirce, S.M.; Yan, Z. Muscle-derived extracellular superoxide dismutase inhibits endothelial activation and protects against multiple organ dysfunction syndrome in mice (2017), Free Radic. Biol. Med., 113, 212-223 .
[Longoni 2014] Longoni, S.S.; Marin, C.; Sanchez-Moreno, M. Excreted Leishmania peruviana and Leishmania amazonensis iron-superoxide dismutase purification specific antibody detection in Colombian patients with cutaneous leishmaniasis (2014), Free Radic. Biol. Med., 69, 26-34 .
[Zeinali 2015] Zeinali, F.; Homaei, A.; Kamrani, E. Sources of marine superoxide dismutases characteristics and applications (2015), Int. J. Biol. Macromol., 79, 627-637 .
[Yang 2015] Yang, E.; Yi, S.; Bai, F.; Niu, D.; Zhong, J.; Wu, Q.; Chen, S.; Zhou, R.; Wang, F. Cloning, characterization and expression pattern analysis of a cytosolic copper/zinc superoxide dismutase (SaCSD1) in a highly salt tolerant mangrove (Sonneratia alba) (2015), Int. J. Mol. Sci., 17, E4 .
[Shrestha 2016] Shrestha, P.; Yun, J.H.; Kim, W.T.; Kim, T.Y.; Lee, W. Cloning, purification, and characterization of recombinant human extracellular superoxide dismutase in SF9 insect cells (2016), Mol. Cells, 39, 242-249 .
[Zeng 2015] Zeng, X.; Cheng, N.; Zheng, X.; Diao, Y.; Fang, G.; Jin, S.; Zhou, F.; Hu, Z. Molecular cloning and characterization of two manganese superoxide dismutases from Miscanthus x giganteus (2015), Plant Cell Rep., 34, 2137-2149 .
[Kumar 2016] Kumar, A.; Sharma, M.; Bhardwaj, P.; Vats, S.; Singh, D.; Kumar, S. Copper, zinc superoxide dismutase from Caragana jubata a thermostable enzyme that functions under a broad pH and temperature window (2016), Process Biochem., 51, 1434-1444 .
[Gu 2014] Gu, W.; Chen, J.; Hou, L.; Huang, Y.; Xia, S.; Meng, Q.; Wang, W. The superoxide dismutase from red claw crayfish, Cherax quadricarinatus molecular cloning and characterization analysis (2014), Zool. Sci., 31, 725-734 .